Lipoprotein biosynthesis (diacylglyceryl transfer) in Streptococcus pyogenes serotype M4 (strain MGAS10750)

Class: Protein modification

Member: Phosphatidylglycerol--prolipoprotein diacylglyceryl transferase, gene lgt (MGAS10750_Spy0506), UniProt Q1J7Q5, EC 2.5.1.145
  L-cysteinyl-[prolipoprotein] + a 1,2-diacyl-sn-glycero-3-phospho-(1'-sn-glycerol) = an S-1,2-diacyl-sn-glyceryl-L-cysteinyl-[prolipoprotein] + sn-glycerol 1-phosphate + H(+) [RHEA:56712]
  Location: Cell membrane; Multi-pass membrane protein
  Evidence for the pathway: by sequence model
